OptFlux repository model iCyp752: Ubiquinone and other terpenoid-quinone biosynthesis
Organism: an organism that the file does not name
11 reactions and 16 genes.
The model file names no subsystems; reactions are grouped by the subsystem or pathway that their identifiers have in BiGG, VMH, KEGG or MetaCyc, so a group may be only a fragment of its pathway.

- Chorismate <=> Isochorismate in the cytosol. Chorismate hydroxymutase (EC 5.4.99.6), encoded by PCC8801_1520.
- 2-Oxoglutarate + H+ + Isochorismate => CO2 + 2-Succinyl-5-enolpyruvyl-6-hydroxy-3-cyclohexene-1-carboxylate in the cytosol. 2-succinyl-5-enolpyruvyl-6-hydroxy-3-cyclohexene-1-carboxylate (EC 2.2.1.9), encoded by PCC8801_1000.
- 2-Succinyl-5-enolpyruvyl-6-hydroxy-3-cyclohexene-1-carboxylate => Pyruvate + SHCHC in the cytosol. 2-succinyl-6-hydroxy-2,4-cyclohexadiene-1-carboxylate synthase (EC 4.2.99.20), encoded by PCC8801_3091.
- SHCHC => H2O + Succinylbenzoate in the cytosol. O-succinylbenzoate-CoA synthase (EC 4.2.1.113), encoded by PCC8801_1207.
- ATP + CoA + Succinylbenzoate => PPi + AMP + Succinylbenzoyl-CoA in the cytosol. O-Succinylbenzoate:CoA ligase (AMP-forming) (EC 6.2.1.26), encoded by PCC8801_1206.
- 2-Oxoglutarate + L-Tyrosine <=> L-Glutamate + p-hydroxyphenylpyruvate in the cytosol. L-Tyrosine:2-oxoglutarate aminotransferase (EC 2.6.1.5), encoded by PCC8801_2331 or PCC8801_1472 or PCC8801_1196.
- O2 + p-hydroxyphenylpyruvate => CO2 + Homogentisate in the cytosol. 4-Hydroxyphenylpyruvate:oxygen oxidoreductase (EC 1.13.11.27), encoded by PCC8801_3411.
- NAD + 1-4-Dihydroxy-2-naphthoate + Phytyl diphosphate <=> NADH + CO2 + PPi + Demethylphylloquinone in the cytosol. 1,4-dihydroxy-2-naphthoate phytyltransferase (EC 2.5.1.-), encoded by PCC8801_1521.
- S-Adenosyl-L-methionine + Demethylphylloquinone => H+ + S-Adenosyl-homocysteine + Vitamin K1 in the cytosol. demethylphylloquinone methyltransferase (EC 2.1.1.-), encoded by PCC8801_2376 or PCC8801_2205 or PCC8801_2363 or PCC8801_2084 or PCC8801_2496.
- S-Adenosyl-L-methionine + gamma-Tocopherol => H+ + S-Adenosyl-homocysteine + Vitamin E in the cytosol. S-adenosyl-L-methionine:gamma-tocopherol 5-O-methyltransferase (EC 2.1.1.95), encoded by PCC8801_0328.
- S-Adenosyl-L-methionine + delta-Tocopherol => H+ + S-Adenosyl-homocysteine + beta-Tocopherol in the cytosol. rxn07335 (EC 2.1.1.95), encoded by PCC8801_0328.